# beta-glucan degradation locus of Zobellia galactanivorans (PUL0132)

Experimentally studied polysaccharide utilization locus (dbCAN-PUL).
Substrate: beta-glucan
Direction: degradation
Organism: Zobellia galactanivorans
Genome: FP476056.1, 249036-267488
Loci: ZOBELLIA_208-ZOBELLIA_215
Evidence: enzyme activity assay, microarray
PMID: 30341165+28983288
CAZyme families: CBM4,GH5_4
Paper: The laterally acquired GH5 ZgEngA(GH5_4) from the marine bacterium Zobellia galactanivorans is dedicated to hemicellulose hydrolysis. 30341165, Biochem J. 2018 Nov 28;475(22):3609-3628. doi: 10.1042/BCJ20180486.

Cell walls of marine macroalgae are composed of diverse polysaccharides that provide abundant carbon sources for marine heterotrophic bacteria. Among them, Zobellia galactanivorans is considered as a model for studying algae-bacteria interactions. The degradation of typical algal polysaccharides, such as agars or alginate, has been intensively studied in this model bacterium, but the catabolism of plant-like polysaccharides is essentially uncharacterized. Here, we identify a polysaccharide utilization locus in the genome of Z. galactanivorans, induced by laminarin (beta-1,3-glucans), and containing a putative GH5 subfamily 4 (GH5_4) enzyme, currently annotated as a endoglucanase (ZgEngA(GH5_4)). A phylogenetic analysis indicates that ZgEngA(GH5_4) was laterally acquired from an ancestral Actinobacteria We performed the biochemical and structural characterization of ZgEngA(GH5_4) and demonstrated that this GH5 is, in fact, an endo-beta-glucanase, most active on mixed-linked glucan (MLG). Although ZgEngA(GH5_4) and GH16 lichenases both hydrolyze MLG, these two types of enzymes release different series of oligosaccharides. Structural analyses of ZgEngA(GH5_4) reveal that all the amino acid residues involved in the catalytic triad and in the negative glucose-binding subsites are conserved, when compared with the closest relative, the cellulase EngD from Clostridium cellulovorans, and some other GH5s. In contrast, the positive glucose-binding subsites of ZgEngA(GH5_4) are different and this could explain the preference for MLG, with respect to cellulose or laminarin. Molecular dynamics computer simulations using different hexaoses reveal that the specificity for MLG occurs through the +1 and +2 subsites of the binding pocket that display the most important differences when compared with the structures of other GH5_4 enzymes.

Genes in order:

ZOBELLIA_208 (engA), 1-1194 (-): CAZyme, GH5_4
ZOBELLIA_209, 1415-3004 (-): CAZyme, CBM4
ZOBELLIA_210, 3014-4039 (-): Hypothetical lipoprotein
ZOBELLIA_211, 4103-5830 (-): SusD/RagB family lipoprotein
ZOBELLIA_212, 5850-8699 (-): transporter, TC 1.B.14.6.1
ZOBELLIA_213, 8737-10545 (-): SusD/RagB family lipoprotein
ZOBELLIA_214, 10557-13655 (-): transporter, TC 1.B.14.6.1
ZOBELLIA_215, 14326-18453 (-): transcription factor, HTH_AraC,HTH_AraC,HTH_AraC,DBD-SUPERFAMILY + 0036286,DBD-SUPERFAMILY + 0035607,DBD-SUPERFAMILY + 0035607